Possible Homo sapiens genes, matched automatically to the figure's text: HMGB1, CXCR3, CXCL9

Caption: DAMPs in neuroimmune communication. The activation of peripheral immune cells triggers a cascade of cytokines, which can subsequently modulate sensory neurons, potentially initiating or modulating neural signaling pathways to the spinal cord and brain. Our recent, as yet unpublished data further elucidate this complex interplay, revealing that the vagus nerve regulates the release of CXCL9 from a specific subset of macrophages (CD45+F4/80+iNOS+CD206+) and its interaction with the CXCR3 receptor via an α7nAChR-mediated mechanism. This finding underscores the pivotal role of neuroimmune communication in the pathogenesis of ACLF, as evidenced in both cellular and murine models
Paper: DAMP signaling networks: from receptors to diverse pathophysiological functions. Ruochan Chen, et al. J Adv Res. 2026 May;83(NA). PMC13131529, F8
Pathway figure: DAMPs in neuroimmune communication
